Curated chemical-gene interactions, Comparative Toxicogenomics Database
Organism: Homo sapiens

The compound results in decreased activity of protein:
- CDH1, MYH2 (PMID 16030252)
- ITGB1 (PMID 16723733)

The compound results in decreased phosphorylation of protein:
- BCAR1, PTK2 (PMID 18718759)

The compound affects the localization of protein:
- CDH1 (PMID 16030252)

Compound: blebbistatin (MeSH C472645)
